2'-Deoxyguanosine 5'-triphosphate diphosphohydrolase
KEGG reaction R01855

Equation:
dGTP + H2O <=> dGMP + Diphosphate

Compounds:
* H2O (C00001, H2O)
* Diphosphate (C00013, H4P2O7)
* dGTP (C00286, C10H16N5O13P3)
* dGMP (C00362, C10H14N5O7P)

Substrate-product pairs:
* dGTP / dGMP (RC00002)

Pathways:
* Purine metabolism (map00230)
* Metabolic pathways (map01100)

Enzymes:
* (EC 3.6.1.-)

Orthologs:
* Cyanophage dATP/dGTP diphosphohydrolase (mazZ, K25500)
* XTP/dITP diphosphohydrolase (rdgB, ITPA, K01519): human ITPA; budding yeast HAM1; Arabidopsis AT4G13720; E. coli rdgB
* XTP/dITP diphosphohydrolase (rdgB, K02428): E. coli rdgB

Cross-references:
* RHEA: 28365
